# Hypokalemia
Organism: Homo sapiens
Source: DisGeNet, disease

Members (7):
- ADRB2, AGT, INS, NPPB, NR3C1, POMC, SST